3-(2-(3-guanidino-2-methyl-3-oxo-propenyl)-5-methylphenyl)-N-isopropylidene-2-methyl-acrylamide dihydrochloride
Rattus norvegicus, Comparative Toxicogenomics Database, MeSH C118956

3-(2-(3-guanidino-2-methyl-3-oxo-propenyl)-5-methylphenyl)-N-isopropylidene-2-methyl-acrylamide dihydrochloride results in decreased activity of protein:
- Slc9a8 (PMID 18209477)

Interactions in context:
- [3-(2-(3-guanidino-2-methyl-3-oxo-propenyl)-5-methylphenyl)-N-isopropylidene-2-methyl-acrylamide dihydrochloride results in decreased activity of SLC9A3 protein] which results in decreased transport of Sodium (PMID 10710541)
- [3-(2-(3-guanidino-2-methyl-3-oxo-propenyl)-5-methylphenyl)-N-isopropylidene-2-methyl-acrylamide dihydrochloride results in decreased activity of SLC9A3 protein] which results in increased secretion of Bicarbonates (PMID 12881227)
